Mycotoxin biosynthesis in Talaromyces variabilis (Penicillium variabile)

Class: Mycotoxin biosynthesis

Member: Hybrid PKS-NRPS synthetase iccA, gene iccA, UniProt A0A482N9V7, EC 2.3.1.-, 6.3.2.-
  L-tyrosine + holo-[ACP] + 7 malonyl-CoA + acetyl-CoA + 8 AH2 + 2 S-adenosyl-L-methionine + ATP + 4 H(+) => N-[(4E,6E,10S,12Z,14E)-6,10-dimethyl-3-oxohexadeca-4,6,12,14-tetraenoyl]-L-tyrosyl-[ACP] + 8 A + AMP + 2 S-adenosyl-L-homocysteine + 7 CO2 + diphosphate + 8 CoA + 6 H2O [RHEA:64544] PMID:30905148
  Evidence for the pathway: experimental (PMID:30905148)
Member: Trans-enoyl reductase iccB, gene iccB, UniProt A0A482N9T9, EC 1.-.-.-
  N-[(4E,6E,10S,12Z,14E)-6,10-dimethyl-3-oxohexadeca-4,6,12,14-tetraenoyl]-L-tyrosyl-[ACP] => (3E,5S)-3-[(2E,4E,8S,10E,12Z)-1-hydroxy-4,8-dimethyltetradeca-2,4,10,12-tetraen-1-ylidene]-5-[(4-hydroxyphenyl)methyl]pyrrolidine-2,4-dione + holo-[ACP] + H(+) [RHEA:64548] PMID:30905148
  Function: Trans-enoyl reductase; part of the gene cluster that mediates the biosynthesis of ilicicolin H, a 4-hydroxy-2-pyridonealkaloid that has potent and broad antifungal activities by inhibiting the mitochondrial respiration chain (PubMed:30905148). IccB collaborates with the hybrid PKS-NRPS synthetase iccA to assemble the backbone of ilicicolin H (PubMed:30905148). The PKS portion of iccA and trans-acting enoyl reductase iccB work together to construct an octaketide, and two methyl groups are introduced by the MT domain of iccA during the chain assembly (PubMed:30905148). The nascent chain is then condensed with tyrosine, catalyzed by the iliA C domain, and the resulting PKS-NRPS hybrid is offloaded by the iliA RED domain to form an advanced tetramic acid intermediate (PubMed:30905148). The biosynthesis of ilicicolin H starts with formation of the tetramic acid by the hybrid PKS-NRPS synthetase iccA with the partnering trans-enoyl reductase iccB since iccA lacks a designated enoylreductase (ER) domain. The cytochrome P450 monooxygenase iccC then catalyzes the ring expansion of the tetramate to the acyclic 2-pyridone. The pericyclase iccD further converts the acyclic 2-pyridone into 8-epi-ilicicolin H. Finally, the epimerase iccE converts 8-epi-ilicicolin H into ilicicolin H via epimerization. IccA to iccE are sufficient for ilicicolin H biosynthesis and the roles of the remaining enzymes, iccF, iccG and iccH within the pathway have still to be determined (Probable) (PubMed:30905148).
  Evidence for the pathway: experimental (PMID:30905148)
Member: Cytochrome P450 monooxygenase iccC, gene iccC, UniProt A0A482NAF7, EC 1.-.-.-
  (3E,5S)-3-[(2E,4E,8S,10E,12Z)-1-hydroxy-4,8-dimethyltetradeca-2,4,10,12-tetraen-1-ylidene]-5-[(4-hydroxyphenyl)methyl]pyrrolidine-2,4-dione + reduced [NADPH--hemoprotein reductase] + O2 => 3-[(2E,4E,8S,10E,12Z)-4,8-dimethyltetradeca-2,4,10,12-tetraenoyl]-4-hydroxy-5-(4-hydroxyphenyl)-1,2-dihydropyridin-2-one + oxidized [NADPH--hemoprotein reductase] + 2 H2O [RHEA:64552] PMID:30905148
  Cofactors: heme
  Location: Membrane; Single-pass membrane protein
  Function: Cytochrome P450 monooxygenase; part of the gene cluster that mediates the biosynthesis of ilicicolin H, a 4-hydroxy-2-pyridonealkaloid that has potent and broad antifungal activities by inhibiting the mitochondrial respiration chain (PubMed:30905148). IccC catalyzes the ring expansion of the tetramate intermediate to the acyclic 2-pyridone intermediate that contains the trans bis-diene chain (PubMed:30905148). The biosynthesis of ilicicolin H starts with formation of the tetramic acid by the hybrid PKS-NRPS synthetase iccA with the partnering trans-enoyl reductase iccB since iccA lacks a designated enoylreductase (ER) domain. The cytochrome P450 monooxygenase iccC then catalyzes the ring expansion of the tetramate to the acyclic 2-pyridone. The pericyclase iccD further converts the acyclic 2-pyridone into 8-epi-ilicicolin H. Finally, the epimerase iccE converts 8-epi-ilicicolin H into ilicicolin H via epimerization. IccA to iccE are sufficient for ilicicolin H biosynthesis and the roles of the remaining enzymes, iccF, iccG and iccH within the pathway have still to be determined (Probable) (PubMed:30905148).
  Evidence for the pathway: experimental (PMID:30905148)
Member: S-adenosyl-L-methionine-dependent Diels-Alderase iccD, gene iccD, UniProt A0A482NB13, EC 2.1.-.-
  3-[(2E,4E,8S,10E,12Z)-4,8-dimethyltetradeca-2,4,10,12-tetraenoyl]-4-hydroxy-5-(4-hydroxyphenyl)-1,2-dihydropyridin-2-one => 8-epi-ilicicolin H [RHEA:64556] PMID:30905148
  Cofactors: S-adenosyl-L-methionine
  Location: Membrane; Single-pass membrane protein
  Function: S-adenosyl-l-methionine-dependent Diels-Alderase; part of the gene cluster that mediates the biosynthesis of ilicicolin H, a 4-hydroxy-2-pyridonealkaloid that has potent and broad antifungal activities by inhibiting the mitochondrial respiration chain (PubMed:30905148). IccD catalyzes the Diels-Alder reaction that converts the acyclic 2-pyridone intermediate to 8-epi-ilicicolin H (PubMed:30905148). The biosynthesis of ilicicolin H starts with formation of the tetramic acid by the hybrid PKS-NRPS synthetase iccA with the partnering trans-enoyl reductase iccB since iccA lacks a designated enoylreductase (ER) domain. The cytochrome P450 monooxygenase iccC then catalyzes the ring expansion of the tetramate to the acyclic 2-pyridone. The pericyclase iccD further converts the acyclic 2-pyridone into 8-epi-ilicicolin H. Finally, the epimerase iccE converts 8-epi-ilicicolin H into ilicicolin H via epimerization. IccA to iccE are sufficient for ilicicolin H biosynthesis and the roles of the remaining enzymes, iccF, iccG and iccH within the pathway have still to be determined (Probable) (PubMed:30905148).
  Evidence for the pathway: experimental (PMID:30905148)
Member: NADH-dependent flavin oxidoreductase iccE, gene iccE, UniProt A0A482N8M8, EC 1.-.-.-
  8-epi-ilicicolin H => ilicicolin H [RHEA:64564] PMID:30905148
  Evidence for the pathway: experimental (PMID:30905148)
Member: Cytochrome P450 monooxygenase iccF, gene iccF, UniProt A0A482NAL3, EC 1.-.-.-
  Cofactors: heme
  Location: Membrane; Single-pass membrane protein
  Function: NADH-dependent flavin oxidoreductase; part of the gene cluster that mediates the biosynthesis of ilicicolin H, a 4-hydroxy-2-pyridonealkaloid that has potent and broad antifungal activities by inhibiting the mitochondrial respiration chain (PubMed:30905148). IccA to iccE are sufficient for ilicicolin H biosynthesis and the roles of the remaining enzymes, iccF, iccG and iccH within the pathway have still to be determined (PubMed:30905148). The biosynthesis of ilicicolin H starts with formation of the tetramic acid by the hybrid PKS-NRPS synthetase iccA with the partnering trans-enoyl reductase iccB since iccA lacks a designated enoylreductase (ER) domain. The cytochrome P450 monooxygenase iccC then catalyzes the ring expansion of the tetramate to the acyclic 2-pyridone. The pericyclase iccD further converts the acyclic 2-pyridone into 8-epi-ilicicolin H. Finally, the epimerase iccE converts 8-epi-ilicicolin H into ilicicolin H via epimerizationd (Probable) (PubMed:30905148).
  Evidence for the pathway: curator inference (PMID:30905148)
Member: NADH-dependent flavin oxidoreductase iccG, gene iccG, UniProt A0A482NAR8, EC 1.-.-.-
  Function: NADH-dependent flavin oxidoreductase; part of the gene cluster that mediates the biosynthesis of ilicicolin H, a 4-hydroxy-2-pyridonealkaloid that has potent and broad antifungal activities by inhibiting the mitochondrial respiration chain (PubMed:30905148). IccA to iccE are sufficient for ilicicolin H biosynthesis and the roles of the remaining enzymes, iccF, iccG and iccH within the pathway have still to be determined (PubMed:30905148). The biosynthesis of ilicicolin H starts with formation of the tetramic acid by the hybrid PKS-NRPS synthetase iccA with the partnering trans-enoyl reductase iccB since iccA lacks a designated enoylreductase (ER) domain. The cytochrome P450 monooxygenase iccC then catalyzes the ring expansion of the tetramate to the acyclic 2-pyridone. The pericyclase iccD further converts the acyclic 2-pyridone into 8-epi-ilicicolin H. Finally, the epimerase iccE converts 8-epi-ilicicolin H into ilicicolin H via epimerizationd (Probable) (PubMed:30905148).
  Evidence for the pathway: curator inference (PMID:30905148)
Member: Short-chain dehydrogenase iccH, gene iccH, UniProt A0A482ND39, EC 1.1.1.-
  Location: Membrane; Single-pass membrane protein
  Function: NADH-dependent flavin oxidoreductase; part of the gene cluster that mediates the biosynthesis of ilicicolin H, a 4-hydroxy-2-pyridonealkaloid that has potent and broad antifungal activities by inhibiting the mitochondrial respiration chain (PubMed:30905148). IccA to iccE are sufficient for ilicicolin H biosynthesis and the roles of the remaining enzymes, iccF, iccG and iccH within the pathway have still to be determined (PubMed:30905148). The biosynthesis of ilicicolin H starts with formation of the tetramic acid by the hybrid PKS-NRPS synthetase iccA with the partnering trans-enoyl reductase iccB since iccA lacks a designated enoylreductase (ER) domain. The cytochrome P450 monooxygenase iccC then catalyzes the ring expansion of the tetramate to the acyclic 2-pyridone. The pericyclase iccD further converts the acyclic 2-pyridone into 8-epi-ilicicolin H. Finally, the epimerase iccE converts 8-epi-ilicicolin H into ilicicolin H via epimerizationd (Probable) (PubMed:30905148).
  Evidence for the pathway: curator inference (PMID:30905148)
